# glucan 1,3-beta-glucosidase

Organism: Saccharomyces cerevisiae S288C

## Reactions catalysed
α-D-Glucose + 1,3-β-D-Glucan <=> 1,3-β-D-Glucan + Water

## Subunits
glucan 1,3-beta-glucosidase Exg2p (EXG2, UniProt P52911), EC 3.2.1.58
glucan 1,3-beta-glucosidase BGL2 (BGL2, SCW9, UniProt P15703), EC 3.2.1.58. Glucanases possibly play a role in cell expansion during growth, in cell-cell fusion during mating, and in spore release during sporulation. This enzyme may be involved in beta-glucan degradation and also function biosynthetically as a transglycosylase.
glucan 1,3-beta-glucosidase Exg1p (EXG1,BGL1,SCW6, UniProt P23776), EC 3.2.1.58. Glucanases possibly play a role in cell expansion during growth, in cell-cell fusion during mating, and in spore release during sporulation. This enzyme hydrolyzes both 1,3-beta- and 1,6-beta-linkages and even has beta-glucosidase activity. It could also function biosynthetically as a transglycosylase.
glucan 1,3-beta-glucosidase SSG1 (SPR1, SSG1, UniProt P32603), EC 3.2.1.58. Probably involved in the processes of spore formation and contributes to ascospore thermoresistance by participating in the morphogenesis of ascospore walls. The enzyme may do this by modifying glucan linkages in the developing ascospore wall, thus strengthening it or lending it plasticity.